# Adipogenesis
Type: phenotype
Organism: Homo sapiens
Identifier: SIGNOR-PH26

Curated causal relations that act on it:
1. CEBPA (CCAAT/enhancer-binding protein alpha) up-regulates Adipogenesis (phenotype) (indirect).
  Evidence (PMID 17139329; Mus musculus): C/EBPα induces many adipocyte genes directly, and in vivo studies indicate an important role for this factor in the development of adipose tissue.
  Evidence (PMID 25451943; Mus musculus, 3T3-L1 cell): Adipogenesis is controlled by a transcriptional cascade composed of a large number of transcriptional factors, among which CCAAT/enhancer-binding protein (C/EBP) ² plays an essential role.
2. CEBPB (CCAAT/enhancer-binding protein beta) up-regulates Adipogenesis (phenotype) (indirect).
  Evidence (PMID 11884404): Overexpression and ribozyme-mediated targeting of transcriptional coactivators CREB-binding protein and p300 revealed their indispensable roles in adipocyte differentiation through the regulation of peroxisome proliferator-activated receptor gamma.
  Evidence (PMID 25451943; Mus musculus, 3T3-L1 cell): Adipogenesis is controlled by a transcriptional cascade composed of a large number of transcriptional factors, among which CCAAT/enhancer-binding protein (C/EBP) β plays an essential role.
3. IGF1 (Insulin-like growth factor 1) up-regulates Adipogenesis (phenotype) (indirect).
  Evidence (PMID 2689937; Homo sapiens): Preadipocytes converted to adipocytes when insulin-like growth factor-1 or insulin was added to a medium depleted of those compounds
4. KLF6 (Krueppel-like factor 6) up-regulates Adipogenesis (phenotype) (indirect).
  Evidence (PMID 15917248; Homo sapiens): We have identified kr?ppel-like factor-6 (klf6), a recently described tumor suppressor gene, as a repressor of the proto-oncogene delta-like 1 (dlk1), a gene encoding a transmembrane protein that inhibits adipocyte differentiation.
5. MMP14 (Matrix metalloproteinase-14) up-regulates Adipogenesis (phenotype) (indirect).
  Evidence (PMID 28709001; Mus musculus): MMP14 Promotes Adipogenesis Downstream of or in Parallel to TIMP3
6. NOC3L (Nucleolar complex protein 3 homolog) up-regulates Adipogenesis (phenotype) (indirect).
  Evidence (PMID 15564382; Mus musculus, 3T3-L1 cell): Fad24, a mammalian homolog of Noc3p, is a positive regulator in adipocyte differentiation
7. NR1D1 (Nuclear receptor subfamily 1 group D member 1) up-regulates Adipogenesis (phenotype) (indirect).
  Evidence (PMID 12821652; Mus musculus, 3T3-L1 cell): Mutations of the 5' or 3' half-sites of the response element totally abrogated PPARgamma binding and transcriptional activation, identifying this site as a novel type of functional PPARgamma response element. Finally, ectopic expression of Rev-Erbalpha in 3T3-L1 preadipocytes potentiated adipocyte differentiation induced by the PPARgamma ligand rosiglitazone. These results identify Rev-Erbalpha as a target gene of PPARgamma in adipose tissue and demonstrate a role for this nuclear receptor as a promoter of adipocyte differentiation.
8. NR3C1/STAT5A (complex: NR3C1, STAT5A) up-regulates Adipogenesis (phenotype) (indirect).
  Evidence (PMID 12540601; Homo sapiens): We have shown that stat5a is associated with the glucocorticoid receptor during adipogenesis in a highly regulated manner.
9. PPARG (Peroxisome proliferator-activated receptor gamma) up-regulates Adipogenesis (phenotype) (indirect).
  Evidence (PMID 16150867; Mus musculus): Adipocyte differentiation is regulated largely through the actions of the peroxisome proliferator-activated receptor (PPAR) gamma nuclear receptor
10. ZNF423 (Zinc finger protein 423) up-regulates the activity of Adipogenesis (phenotype) (indirect).
  Evidence (PMID 20200519; Mus musculus, 3T3-L1 cell): Ectopic expression of Zfp423 in non-adipogenic NIH 3T3 fibroblasts robustly activates expression of Pparg in undifferentiated cells and permits cells to undergo adipocyte differentiation under permissive conditions. Short hairpin RNA (shRNA)-mediated reduction of Zfp423 expression in 3T3-L1 cells blunts preadipocyte Pparg expression and diminishes the ability of these cells to differentiate.
11. mTORC1 (complex: MTOR, RPTOR, DEPTOR, AKT1S1, MLST8) up-regulates Adipogenesis (phenotype) (indirect).
  Evidence (PMID 19593385; Mus musculus): Activation of mTORC1 causes a robust increase in the mRNA and protein expression of peroxisome proliferator-activated receptor gamma (PPARgamma), which is the master transcriptional regulator of adipocyte differentiation.
12. KLF15 (Krueppel-like factor 15) up-regulates Adipogenesis (phenotype) by transcriptional regulation (indirect).
  Evidence (PMID 20956975; Mus musculus, MEF cell): Our results provide a new mechanism for understanding glucocorticoids-dependent adipogenesis and that GR promotes adipogenesis via KLF15 gene expression as a transcriptional direct target.
13. STAT5A (Signal transducer and activator of transcription 5A) up-regulates Adipogenesis (phenotype) by transcriptional regulation (indirect).
  Evidence (PMID 12540601; Homo sapiens): We have shown that stat5a is associated with the glucocorticoid receptor during adipogenesis in a highly regulated manner.
14. ANKRD26 (Ankyrin repeat domain-containing protein 26) down-regulates Adipogenesis (phenotype) (indirect).
  Evidence (PMID 21669876; Mus musculus): Ankrd26 gene disruption enhances adipogenesis of mouse embryonic fibroblasts.
15. CCND1 (G1/S-specific cyclin-D1) down-regulates the activity of Adipogenesis (phenotype) (indirect).
  Evidence (PMID 15713663; Homo sapiens): Collectively, these studies suggest an important role of cyclin D1 in regulation of PPARgamma-mediated adipocyte differentiation through recruitment of HDACs to regulate PPAR response element local chromatin structure and PPARgamma function.
16. DLK1 (Protein delta homolog 1) down-regulates Adipogenesis (phenotype) (indirect).
  Evidence (PMID 8500166; Mus musculus): This indicates that pref-1 functions as a negative regulator of adipocyte differentiation, possibly in a manner analogous to EGF-like proteins that govern cell fate decisions in invertebrates.
  Evidence (PMID 22640926; Homo sapiens): We conclude that DLK1(PREF1) is well expressed in human ASC and acts as a negative regulator of adipogenesis.
17. FOXO (protein family: FOXO6, FOXO3, FOXO4, FOXO1) down-regulates Adipogenesis (phenotype) (indirect).
  Evidence (PMID 18423396; Homo sapiens): Akt1/pkbalpha was found to be the major regulator of phosphorylation and nuclear export offoxo1, whose presence in the nucleus strongly attenuates adipocyte differentiation.
18. FOXO1 (Forkhead box protein O1) down-regulates Adipogenesis (phenotype) (indirect).
  Evidence (PMID 12530968; Mus musculus): The present data provide a direct link between insulin signaling through Irs _ PI 3-kinase _ Akt and adipogenesis through Foxo1 phosphorylation. Inhibition of Foxo1 via phosphorylation appears to be required during the clonal expansion phase, and our data show that unrestrained Foxo1 activity prevents terminal differentiation.
  Evidence (PMID 12530968; Mus musculus): Constitutively active Foxo1 prevents the differentiation of preadipocytes, while dominant-negative Foxo1 restores adipocyte differentiation of fibroblasts from insulin receptor-deficient mice.
  Evidence (PMID 18423396; Mus musculus): Akt1/Pkb-alpha was found to be the major regulator of phosphorylation and nuclear export of Foxo1, whose presence in the nucleus strongly attenuates adipocyte differentiation.
19. GATA2 (Endothelial transcription factor GATA-2) down-regulates Adipogenesis (phenotype) (indirect).
  Evidence (PMID 11021798; Mus musculus): Constitutive gata-2 and gata-3 expression suppressed adipocyte differentiation and trapped cells at the preadipocyte stage.
20. GATA3 (Trans-acting T-cell-specific transcription factor GATA-3) down-regulates Adipogenesis (phenotype) (indirect).
  Evidence (PMID 11021798; Mus musculus): Constitutive gata-2 and gata-3 expression suppressed adipocyte differentiation and trapped cells at the preadipocyte stage.
21. HES1 (Transcription factor HES-1) down-regulates Adipogenesis (phenotype) (indirect).
  Evidence (PMID 16282371; Mus musculus, 3T3-L1 cell): Notch signaling blocks differentiation of 3T3-L1 preadipocytes, and this can be mimicked by constitutive expression of the Notch target gene Hes-1
22. KDM2B (Lysine-specific demethylase 2B) down-regulates Adipogenesis (phenotype) (indirect).
  Evidence (PMID 25533466; Mus musculus, 3T3-L1 cell): Here, we show that FBXL10/KDM2B is an anti-adipogenic factor that is up-regulated during the early phase of 3T3-L1 preadipocyte differentiation and in adipose tissue in a diet-induced model of obesity. These results suggest that FBXL10 represses adipogenesis by targeting a noncanonical PRC1 complex to repress key genes (e.g. Pparg) that control conversion of pluripotent cells into the adipogenic lineage.
23. LMNA (Prelamin-A/C) down-regulates Adipogenesis (phenotype) (indirect).
  Evidence (PMID 16415042; Mus musculus, NIH-3T3 cell; Cleaved by CASP6): Nuclear lamin A inhibits adipocyte differentiation: implications for Dunnigan-type familial partial lipodystrophy. We conclude that A-type lamins act as inhibitors of adipocyte differentiation, possibly by affecting PPARgamma2 and insulin signaling.
24. Noncanonical PRC1 (complex: SKP1, BCOR, RNF2, PCGF1) down-regulates Adipogenesis (phenotype) (indirect).
  Evidence (PMID 25533466; Mus musculus, 3T3-L1 cell): We show that FBXL10/KDM2B is an anti-adipogenic factor that is up-regulated during the early phase of 3T3-L1 preadipocyte differentiation and in adipose tissue in a diet-induced model of obesity. Interestingly, inhibition of adipogenesis does not require the JmjC demethylase domain of FBXL10, but it does require the F-box and leucine-rich repeat domains, which we show recruit a noncanonical polycomb repressive complex 1 (PRC1) containing RING1B, SKP1, PCGF1, and BCOR.
25. TIMP3 (Metalloproteinase inhibitor 3) down-regulates the activity of Adipogenesis (phenotype) (indirect).
  Evidence (PMID 28709001; Mus musculus, muscle stem cell): Hh signaling through FAP cilia regulated the expression of TIMP3, a secreted metalloproteinase inhibitor, that inhibited MMP14 to block adipogenesis. A pharmacological mimetic of TIMP3 blocked the conversion of FAPs into adipocytes
26. TNF (Tumor necrosis factor) down-regulates Adipogenesis (phenotype) (indirect).
  Evidence (PMID 21514273; Homo sapiens; via a ?-catenin-dependent pathway): Tumor necrosis factor-? (TNF-alpha) Is known to suppress adipocyte differentiation via a Beta-catenin-dependent pathway.
27. WNT10B (Protein Wnt-10b) down-regulates Adipogenesis (phenotype) (indirect).
  Evidence (PMID 12055200; Homo sapiens): We have identified wnt10b as a potent inhibitor of adipogenesis that must be suppressed for preadipocytes to differentiate in vitro
28. TCF7L2 (Transcription factor 7-like 2) down-regulates the activity of Adipogenesis (phenotype) by transcriptional regulation (indirect).
  Evidence (PMID 20492721): These findings suggested that miR-210 could promote adipogenesis by repressing WNT signaling through targeting Tcf7l2.